Transcription factor: STAT5A (signal transducer and activator of transcription 5A)
Species: Homo sapiens
Database: TRRUST v2
Content: regulatory links found by sentence-based text mining and checked by hand

Activated targets (1):
- IFNG (interferon gamma): PMID 15528362

Repressed targets (4):
- BCL6 (BCL6 transcription repressor): PMID 16819511
- CCND2 (cyclin D2): PMID 22723377
- CDKN2B (cyclin dependent kinase inhibitor 2B): PMID 22723377
- SUMO1 (small ubiquitin like modifier 1): PMID 22723377

Targets, direction not stated (8):
- ESR1 (estrogen receptor 1): PMID 11731618
- CEL (carboxyl ester lipase): PMID 9841868
- SP1 (Sp1 transcription factor): PMID 17922009
- BCL2L1 (BCL2 like 1): PMID 11756417
- CCND1 (cyclin D1): PMID 14645506
- CSN2 (casein beta): PMID 15746097, 16832345
- STK11 (serine/threonine kinase 11): PMID 24913037
- HRH1 (histamine receptor H1): PMID 24535227
